Regulon: T-box(Ile) regulon
Species: Mycobacterium smegmatis str. MC2 155
Database: RegPrecise 3
Biological process: Amino acid metabolism
Effector: Ile-tRNA
Regulator family: RF00230
Regulog: T-box(Ile) - Mycobacteriaceae
Regulator type: RNA regulatory element
Size: 1 genes in 1 operons
Method: comparative genomics reconstruction; positions are relative to the first gene's start codon

Regulated operons:
- ileS. Element: CATCGGCGCTGATCC... at -232 (score 28.5). Genes: ileS (MSMEG_3169): Isoleucyl-tRNA synthetase (EC 6.1.1.5).
